N'-(3-bromo-4-hydroxybenzylidene)-2-(9-oxo-10(9H)-acridinyl)acetohydrazide
Sus scrofa, Comparative Toxicogenomics Database, MeSH C000594115

Effects on cell and tissue processes:
- N'-(3-bromo-4-hydroxybenzylidene)-2-(9-oxo-10(9H)-acridinyl)acetohydrazide affects tubulin complex assembly (PMID 24748653)
